# WILSON_NMF_CLUSTER_9

Organism: Arabidopsis thaliana
Source: PlantGSEA

Shoot and stem development, light treatment. 'Clusters defined by non-negative matrix factorization by Wilson et al (to be published)

Genes (172):
ABCB4, ACD1, ACR7, AHL1, AIRP1, AIRP2, ALDH7B4, AR791, AT1G02470, AT1G05340, AT1G08230, AT1G09500, AT1G11210, AT1G21000, AT1G21400, AT1G22160, AT1G23040, AT1G23130, AT1G26930, AT1G30700, AT1G34040, AT1G35190, AT1G60610, AT1G64360, AT1G65690,
AT1G67360, AT1G67865, AT1G68620, AT1G74010, AT1G76590, AT1G78780, AT1G80130, AT2G17710, AT2G20560, AT2G21820, AT2G25625, AT2G28400, AT2G31945, AT2G37750, AT2G38465, AT2G41380, AT3G04010, AT3G10320, AT3G13672, AT3G14280, AT3G25290, AT3G26440, AT3G28510, AT3G55890, AT3G57380,
AT3G57540, AT3G61930, AT3G62590, AT4G01610, AT4G12280, AT4G13030, AT4G15610, AT4G16260, AT4G23680, AT4G31240, AT4G33040, AT4G33150, AT4G38540, AT5G02580, AT5G10650, AT5G18130, AT5G25770, AT5G37740, AT5G39520, AT5G40690, ATAF1, ATG8H, BCAT-2, BETA-VPE, BFN1,
BGLU11, CAX7, CEN2, CEP1, CHX17, CIPK25, CSLG2, CYP89A9, DELTA-OAT, DIN2, DMP1, DOX1, DREB2A, ELI3-1, ELI3-2, FDH, FMO GS-OX4, FRA8, G3Pp1, GH3.4, GID1B, GLP9, GLYI4, GLYI7, GolS2,
GOX3, GSTF12, GSTU16, GSTU4, GSTU7, HAI1, HAI2, HB-12, HB-7, HCHIB, HGO, HIPP22, HIPP25, HIS1-3, HMT3, HSP17.4, HSP70, HSP90.1, KTI1, MAN1, MBF1C, ML2, MYB112, MYB7, NAC003,
NAC019, NAC046, NAC047, NAC3, NAC6, NAP, NRT1.5, NYC1, NYE1, OCT1, OMTF3, OSM34, PAP17, PAP20, PES1, PHT1;4, PPDK, PPH, PUM5, PYD1, PYD4, Rap2.6L, RD20, RGLG3, SAUR36,
SDR4, SKP2B, SPD1, SPS2F, SRG1, SS2, ST2A, SULTR1;2, SULTR3;1, SUS3, TBP1, TGA1, TGA7, UGE5, UGT73B2, UGT85A5, UMAMIT29, WRKY45, WRKY75, ZAT6, ZF2, ZIFL1

Collection: other
